Kinetic measurements of one enzymatic reaction
Bacillus subtilis: enzyme, ykfC (O35010). Source: Evolution of enzymatic activities in the enolase superfamily: functional assignment of unknown proteins in Bacillus subtilis and Escherichia coli as L-Ala-D/L-Glu epimerases (PMID 11747447).
  - forward direction; recombinant; pH 8.5, 30 °C; Km(L-Alanyl-D-glutamyl-L-lysyl-D-alanine) 0.00029 ± 5e-05 M, kcat 1.2 ± 0.1 s^-1, kcat/Km(L-Alanyl-D-glutamyl-L-lysyl-D-alanine) 4100 M^-1 s^-1

Reaction: L-Alanyl-D-glutamyl-L-lysyl-D-alanine <-> L-Lysine + L-Alanyl-L-glutamate (SABIO-RK)